MNXR191133: L-leucine transport via ABC system

Reaction: L-leucine (MNXM1106761) [side 1] + H(+) (MNXM1) [side 1] + ADP (MNXM40333) [side 1] + phosphate (MNXM9) [side 1] = L-leucine (MNXM1106761) [side 2] + ATP (MNXM3) [side 1] + H2O (WATER) [side 1]
Mass and charge balanced. Transport between compartments.
EC numbers: 3.6.3.22 (Transferred entry: 7.4.2.2); 7.4.2.2 (ABC-type nonpolar-amino-acid transporter)

The same reaction in each source database:
- BiGG LEUabc (L-leucine transport via ABC system): ADP C10H12N5O10P2 [cytosol] + H+ [cytosol] + L-Leucine [cytosol] + Phosphate [cytosol] = ATP C10H12N5O13P3 [cytosol] + H2O H2O [cytosol] + L-Leucine [extracellular]
- BiGG LEUabcpp (L-leucine transport via ABC system (periplasm)): ADP C10H12N5O10P2 [cytosol] + H+ [cytosol] + L-Leucine [cytosol] + Phosphate [cytosol] = ATP C10H12N5O13P3 [cytosol] + H2O H2O [cytosol] + L-Leucine [periplasm]
- MetaCyc ABC-35-RXN: ATP [inside] + L-leucine [outside] + H2O [inside] => ADP [inside] + phosphate [inside] + L-leucine [inside] + H+ [inside]
- ModelSEED rxn05161 (nonpolar-amino-acid-transporting ATPase; 3.6.3.22-RXN.ce.metaexp.LEU_LEU; ABC-35-RXN.cp; ATP phosphohydrolase (nonpolar-amino-acid-transporting); L-Leucine-ABC transport; L-leucine transport via ABC system; L-leucinetransportviaABCsystem): H2O [inside] + ATP [inside] + L-Leucine [outside] = ADP [inside] + Phosphate [inside] + H+ [inside] + L-Leucine [inside]
- ModelSEED rxn08784 (ABC-35-RXN.cp; ATP phosphohydrolase (nonpolar-amino-acid-transporting); L-Leucine-ABC transport; L-leucine transport via ABC system; L-leucinetransportviaABCsystem; nonpolar-amino-acid-transporting ATPase): H2O [inside] + ATP [inside] + L-Leucine [outside] = ADP [inside] + Phosphate [inside] + H+ [inside] + L-Leucine [inside]
- VMH LEUabc: Water [cytosol] + ATP [cytosol] + L-leucine [extracellular] => h [cytosol] + ADP [cytosol] + hydrogenphosphate [cytosol] + L-leucine [cytosol]
- VMH LEUabcpp: Water [cytosol] + ATP [cytosol] + L-leucine [periplasm] => h [cytosol] + ADP [cytosol] + hydrogenphosphate [cytosol] + L-leucine [cytosol]
